Regulated entity: queuosine 5'-phosphate(1-) residue
Type: small molecule
Organism: Homo sapiens
Identifier: CHEBI:194431

Curated causal relations that act on it:
- TRNA-guanine transglycosylase complex (complex: QTRT1, QTRT2) down-regulates the quantity of queuosine 5'-phosphate(1-) residue (small molecule) by chemical modification.
  Evidence (PMID 20354154; Homo sapiens): We find that human QTRTD1 (hQTRTD1) co-purifies with polyhistidine-tagged human QTRT1 (ht-hQTRT1) via Ni(2+) affinity chromatography. Cross-linking experiments, mass spectrometry, and size exclusion chromatography results are consistent with the two proteins existing as a heterodimer. Taken together, these results indicate that the human TGT is composed of a catalytic subunit, hQTRT1, and hQTRTD1, not USP14. hQTRTD1 has been implicated as the salvage enzyme that generates free queuine from QMP.